AMP biosynthesis via de novo pathway in Brachyspira hyodysenteriae (strain ATCC 49526 / WA1)

Class: Purine metabolism

Sub-pathway: AMP from IMP
Step 1 of 2: Adenylosuccinate synthetase, gene purA (BHWA1_01817), UniProt C0R2E2, EC 6.3.4.4
  IMP + L-aspartate + GTP = N(6)-(1,2-dicarboxyethyl)-AMP + GDP + phosphate + 2 H(+) [RHEA:15753]
  Cofactors: Mg(2+)
  Location: Cytoplasm
  Function: Plays an important role in the de novo pathway of purine nucleotide biosynthesis. Catalyzes the first committed step in the biosynthesis of AMP from IMP.
  Evidence for the pathway: by sequence model
